Reaction: uridine (MNXM1103104) + phosphate (MNXM9) = alpha-D-ribose 1-phosphate (MNXM1103205) + uracil (MNXM1368456)
Mass and charge balanced.
Compounds:
- uridine (MNXM1103104; chebi:16704), C9H12N2O6, charge 0, SMILES O=C1C=CN([C@@H]2O[C@H](CO)[C@@H](O)[C@H]2O)C(=O)N1
- phosphate (MNXM9; chebi:43474), HO4P, charge -2, SMILES [H]OP(=O)([O-])[O-]
- alpha-D-ribose 1-phosphate (MNXM1103205; chebi:57720), C5H9O8P, charge -2, SMILES O=P([O-])([O-])O[C@H]1O[C@H](CO)[C@@H](O)[C@H]1O
- uracil (MNXM1368456; chebi:17568), C4H4N2O2, charge 0, SMILES O=C1C=CNC(=O)N1

The same reaction in each source database:
- BiGG: Alpha-D-Ribose 1-phosphate + Uracil = Phosphate + Uridine
- BiGG: Alpha-D-Ribose 1-phosphate + Uracil = H+ + Phosphate + Uridine
- KEGG: Uridine + Orthophosphate <=> Uracil + alpha-D-Ribose 1-phosphate
- MetaCyc: phosphate + uridine <=> alpha-D-ribose-1-phosphate + uracil
- Rhea: uridine + phosphate = alpha-D-ribose 1-phosphate + uracil
- SABIO-RK: Phosphate + Uridine = Uracil + alpha-D-Ribose 1-phosphate
- SABIO-RK: Phosphate + Uridine = Uracil + D-Ribose 1-phosphate
- VMH: hydrogenphosphate + Uridine => uracil + alpha-D-Ribose 1-phosphate

Names: Pyrimidine-nucleoside phosphorylase (uracil); uridine:phosphate alpha-D-ribosyltransferase; pyrimidine-nucleoside phosphorylase; uridine phosphorylase; thymidine phosphorylase
EC numbers: 2.4.2.2 (pyrimidine-nucleoside phosphorylase); 2.4.2.3 (uridine phosphorylase); 2.4.2.4 (thymidine phosphorylase)
Source identifiers: BiGG PYNP2r, BiGG PYNP2r_1, KEGG R01876, MetaCyc URPHOS-RXN, Rhea 24388, SABIO-RK 204, SABIO-RK 8541, VMH PYNP2r
MetaNetX MNXR197316
